Reaction: (5Z,8Z,11Z,14Z)-eicosatetraenoate + Mag hs 16 0 = Dag hs 16 0 20 4 + H2O
Not balanced or not checked.
Compounds:
- (5Z,8Z,11Z,14Z)-eicosatetraenoate (MNXM1107770; chebi:32395), C20H31O2, charge -1, SMILES CCCCC/C=C\C/C=C\C/C=C\C/C=C\CCCC(=O)[O-]
- Mag hs 16 0 (MNXM146410; biggM:mag_hs_16_0)
- Dag hs 16 0 20 4 (MNXM146134; biggM:dag_hs_16_0_20_4)
- H2O (WATER; mnx:WATER), H2O, charge 0, SMILES [H]O[H]

The same reaction in each source database:
- BiGG: H+ + Arachidonic acid + Mag hs 16 0[c] = H2O H2O + Dag hs 16 0 20 4[c]

Names: LPS2 16 0 20 4

Source identifiers: BiGG LPS2_16_0_20_4
MetaNetX MNXR101208
